# ddpXABCDF

Organism: Escherichia coli K-12 MG1655
Source: RegulonDB 14.5
Location: 1557112-1563076, reverse strand
Promoter sequences: the transcription start is the capital letter

Genes in order:
1. ddpX (b1488): D-alanyl-D-alanine dipeptidase
2. ddpA (b1487): putative D,D-dipeptide ABC transporter periplasmic binding protein
3. ddpB (b1486): putative D,D-dipeptide ABC transporter membrane subunit DdpB
4. ddpC (b1485): putative D,D-dipeptide ABC transporter membrane subunit DdpC
5. ddpD (b1484): putative D,D-dipeptide ABC transporter ATP-binding subunit DdpD
6. ddpF (b1483): putative D,D-dipeptide ABC transporter ATP-binding subunit DdpF

Transcription units:
- ddpX, ddpA, ddpB, ddpC, ddpD, ddpF, from promoter ddpXp1 (sigma54), start -31 from ddpX, sequence ttaagccagcattctggcgcttatcccggcatggcatgagatctgcataagcggaaagcgCagcaatttttgtcttataca; activated by NtrC-Pasp. Weak evidence, PMID 11121068, 9751644.
- ddpX, ddpA, ddpB, ddpC, ddpD, ddpF, from promoter ddpXp2 (sigma38), start -125 from ddpX, sequence tacgattccgggagattccttccttaacttcccctcttgcaccaaaactgcactacgctgCacaaatgttgatcaaaagtt. Weak evidence, PMID 9751644.
- ddpX, ddpA, ddpB, ddpC, ddpD, ddpF, from promoter ddpXp3 (sigma38), start -173 from ddpX, sequence gggttttcatttaacgtgacactgtcacttaaatactgtgatttcagctacgattccgggAgattccttccttaacttccc. Weak evidence, PMID 9751644.
